Reserpine
Rattus, Comparative Toxicogenomics Database, MeSH D012110

Reserpine results in increased expression of mRNA:
- RET (PMID 15837122)

Reserpine results in increased expression of protein:
- RET (PMID 15837122)
